Organism: Homo sapiens

Regulation collected from pathway and interaction resources:
E2F4 (Transcription factor E2F4) regulates transcription of [this gene product] [HTRIdb, PAZAR, ReMap, DoRothEA confidence B; PMID 17531812]
ESR1 (Estrogen receptor) regulates transcription of [this gene product] [HTRIdb, PAZAR, ReMap, DoRothEA confidence B; PMID 18414489]
FOSB+JUN complex induces transcription of [this gene product] [ExTRI, NTNU.Curated; PMID 17323379]
FOSB+JUNB complex induces transcription of [this gene product] [ExTRI, NTNU.Curated; PMID 17323379]
FOSB+JUND complex induces transcription of [this gene product] [ExTRI, NTNU.Curated; PMID 17323379]
FOSL1+JUN complex induces transcription of [this gene product] [ExTRI, NTNU.Curated; PMID 17323379]
FOSL1+JUNB complex induces transcription of [this gene product] [ExTRI, NTNU.Curated; PMID 17323379]
FOSL1+JUND complex induces transcription of [this gene product] [ExTRI, NTNU.Curated; PMID 17323379]
FOSL2+JUN complex induces transcription of [this gene product] [ExTRI, NTNU.Curated; PMID 17323379]
FOSL2+JUNB complex induces transcription of [this gene product] [ExTRI, NTNU.Curated; PMID 17323379]
FOSL2+JUND complex induces transcription of [this gene product] [ExTRI, NTNU.Curated; PMID 17323379]
FOS+JUN complex induces transcription of [this gene product] [ExTRI, NTNU.Curated; PMID 17323379]
FOS+JUNB complex induces transcription of [this gene product] [ExTRI, NTNU.Curated; PMID 17323379]
FOS+JUND complex induces transcription of [this gene product] [ExTRI, NTNU.Curated; PMID 17323379]
FOXP3 (Forkhead box protein P3) regulates transcription of [this gene product] [HTRIdb; PMID 20554955]
JUN complex induces transcription of [this gene product] [ExTRI, NTNU.Curated; PMID 17323379]
JUN (Transcription factor Jun) induces transcription of [this gene product] [NTNU.Curated; PMID 17323379]
JUNB complex induces transcription of [this gene product] [ExTRI, NTNU.Curated; PMID 17323379]
JUNB+JUND complex induces transcription of [this gene product] [ExTRI, NTNU.Curated; PMID 17323379]
JUND complex induces transcription of [this gene product] [ExTRI, NTNU.Curated; PMID 17323379]
JUN+JUNB complex induces transcription of [this gene product] [ExTRI, NTNU.Curated; PMID 17323379]
JUN+JUND complex induces transcription of [this gene product] [ExTRI, NTNU.Curated; PMID 17323379]
NR1I2 (Nuclear receptor subfamily 1 group I member 2) induces transcription of [this gene product] [HTRI, HTRIdb, DoRothEA confidence D; PMID 19129222]
hsa-miR-758 targets the mRNA of [this gene product] [miRecords; PMID 21885853]
Binding partners, no direction known: FATE1 [HuRI, IntAct; PMID 25416956, 32296183]; IGFBP5 [HuRI, IntAct; PMID 32296183]

Intercellular roles and location: cell surface, plasma membrane, plasma membrane transmembrane, receptor, transmembrane, transporter

Target: SLC38A1
Identifier: Q9H2H9
Protein name: Sodium-coupled neutral amino acid symporter 1